3-deoxy-D-manno-octulosonic acid kinase
EC 2.7.1.166
Class: Transferases > Transferring phosphorus-containing groups > Phosphotransferases with an alcohol group as acceptor
Systematic name: ATP:(Kdo)-lipid IVA 3-deoxy-alpha-D-manno-oct-2-ulopyranose 4-phosphotransferase
Also called: kdkA (gene name); Kdo kinase

[Reaction]
alpha-Kdo-(2->6)-lipid IVA + ATP = 4-O-phospho-alpha-Kdo-(2->6)-lipid IVA + ADP

[Reactions in KEGG]
3-Deoxy-D-manno-octulosonyl-lipid IV(A) + ATP <=> 4-O-Phospho-alpha-Kdo-(2->6)-lipid IVA + ADP (R09767)

[Substrates]
alpha-Kdo-(2->6)-lipid IVA; ATP

[Products]
4-O-phospho-alpha-Kdo-(2->6)-lipid IVA; ADP

[Pathways]
Lipopolysaccharide biosynthesis (map00540)

[Comment]
The enzyme phosphorylates the 4-OH position of Kdo in (Kdo)-lipid IVA.

[Orthologs]
3-deoxy-D-manno-octulosonic acid kinase (kdkA, K11211)

[History]
EC 2.7.1.166 created 2010, modified 2011

[References]
Brabetz W et al. 3-Deoxy-D-manno-oct-2-ulosonic acid (Kdo) transferase (WaaA) and kdo kinase (KdkA) of Haemophilus influenzae are both required to complement a waaA knockout  mutation of Escherichia coli. J Biol Chem 275:34954-62 (2000) PMID:10952982
Harper M et al. Pasteurella multocida expresses two lipopolysaccharide glycoforms simultaneously, but only a single form is required for virulence: identification of two acceptor-specific heptosyl I transferases. Infect Immun 75:3885-93 (2007) PMID:17517879
White KA et al. A mono-functional 3-deoxy-D-manno-octulosonic acid (Kdo) transferase and a Kdo kinase in extracts of Haemophilus influenzae. J Biol Chem 272:16555-63 (1997) PMID:9195966
White KA et al. A Haemophilus influenzae gene that encodes a membrane bound 3-deoxy-D-manno-octulosonic acid (Kdo) kinase. Possible involvement of kdo phosphorylation in bacterial virulence. J Biol Chem 274:31391-400 (1999) PMID:10531340
